MNXR95147: Acyl-[acyl-carrier-protein] synthetase (n-C10:0)

Reaction: decanoate (MNXM1043) + ATP (MNXM3) + acyl carrier protein = diphosphate (MNXM11) + AMP (MNXM728294) + Decanoyl-ACP (n-C10:0ACP) (MNXM90236)
Not balanced or not checked.
EC numbers: 6.2.1.20 (long-chain-fatty-acid--[acyl-carrier-protein] ligase)

The same reaction in each source database:
- BiGG AACPS8 (Acyl-[acyl-carrier-protein] synthetase (n-C10:0)): AMP C10H12N5O7P + Decanoyl-ACP (n-C10:0ACP) + Diphosphate = Acyl carrier protein + ATP C10H12N5O13P3 + Decanoate (n-C10:0)
